Glycogen biosynthesis in Yersinia pestis (strain Pestoides F)

Class: Glycan biosynthesis

Member: Glycogen synthase, gene glgA (YPDSF_3304), UniProt A4TQU9, EC 2.4.1.21
  [(1->4)-alpha-D-glucosyl](n) + ADP-alpha-D-glucose = [(1->4)-alpha-D-glucosyl](n+1) + ADP + H(+) [RHEA:18189]
  Evidence for the pathway: by sequence model
Member: 1,4-alpha-glucan branching enzyme GlgB, gene glgB (YPDSF_3307), UniProt A4TQV2, EC 2.4.1.18
  Transfers a segment of a (1->4)-alpha-D-glucan chain to a primary hydroxy group in a similar glucan chain.
  Function: Catalyzes the formation of the alpha-1,6-glucosidic linkages in glycogen by scission of a 1,4-alpha-linked oligosaccharide from growing alpha-1,4-glucan chains and the subsequent attachment of the oligosaccharide to the alpha-1,6 position.
  Evidence for the pathway: by sequence model
Member: Glucose-1-phosphate adenylyltransferase, gene glgC (YPDSF_3305), UniProt A4TQV0, EC 2.7.7.27
  alpha-D-glucose 1-phosphate + ATP + H(+) = ADP-alpha-D-glucose + diphosphate [RHEA:12120]
  Evidence for the pathway: by sequence model
